MNXR133893: phospho-N-acetylmuramoyl-pentapeptide-transferase

Reaction: UMP (MNXM1104823) + Undecaprenyl-diphospho-N-acetylmuramoyl-L-alanyl-D-glutamyl-L-lysine (MNXM169389) = all-trans-undecaprenyl phosphate (MNXM1371451) + UDP-N-acetyl-alpha-muramoyl-L-alanyl-D-alpha-glutamyl-L-lysine (MNXM739164)
Not balanced or not checked.
EC numbers: 2.7.8.13 (phospho-N-acetylmuramoyl-pentapeptide-transferase)

The same reaction in each source database:
- SABIO-RK 9666: Undecaprenyl phosphate + UDP-N-acetylmuramoyl-L-alanyl-D-glutamyl-L-lysine = UMP + Undecaprenyl-diphospho-N-acetylmuramoyl-L-alanyl-D-glutamyl-L-lysine
